Pathway figure: Canonical Type I IFN signaling activated by DNA virus and RNA virus
Paper: Roles of long non-coding RNAs and emerging RNA-binding proteins in innate antiviral responses. Yiliang Wang, et al. Theranostics. 2020;10(20):9407-9424. PMC7415804, F1
Candidate Homo sapiens genes, from OCR of the figure and alias matching: IFNAR2, IFNAR1, JAK1, TRIM25, RNF135, TYK2, CGAS, TRAF2, TRAF6, TRAF5, MAVS, STAT1, STAT2, TBK1, MYD88, TIRAP, IRAK1, TLR9, TLR7, TLR3, IRF3, IFNG

Caption: Canonical Type I IFN signaling activated by DNA virus and RNA virus. Upon recognized viral RNA, RIG-I is activated by TRIM25- and RNF135-mediated K63 ubiquitination and translocated to mitochondrial at which activates MAVS. Activated MAVS undergoes self-polymerized then recruits a group of ubiquitin ligase TRAF2, TRAF5, and TRAF6 to activate downstream kinases TBK1 and IKK. TBK1 activation induced the expression of type I IFN by activating transcriptional factor IRF3, whereas IKK complex activation induces the expression of proinflammatory cytokines by activating NF-κB. TLR3 recognizes dsRNA and triggers IRF3 and NF-κB signaling through the adaptor protein TRIF; Upon DNA virus infection, cGAS recognizes viral DNA then synthesizes cGAMP from ATP and GTP. cGAMP induces the activation and trafficking of STING to the sites at which recruits TBK1 and activates it to induce the production of type I IFNs by activating IRF3. TLR9 mainly recognizes unmethylated CpG DNA and activates NF-κB through the adaptors MyD88 and TIRAP. Activated TLR9 also initiates an alternative MyD88-dependent signaling pathway that activates the transcription factor IRF7 to induce the expression of type I IFNs in DCs (not depicted). The secreted IFNα and IFNβ bind to the interferon-α receptor IFNAR that composed of IFNAR1 and IFNAR2 subunits. The adaptor kinase JAK1 and TYK2 are activated by this binding and then recruit STAT complex as indicated. The ISGF3 complex is composed of STAT1, STAT2, and IRF9, which binds to the ISRE elements to activate ISGs. By contrast, the STAT1 homodimers bind to GASs elements to induce the production of inflammatory mediators. Type I IFNs also activates STAT3 homodimers, which represent a repressor of inflammatory pathways (not depicted).
